EC 1.1.1.181: cholest-5-ene-3beta,7alpha-diol 3beta-dehydrogenase (BRENDA)
Reaction: cholest-5-ene-3beta,7alpha-diol + NAD+ = 7alpha-hydroxycholest-4-en-3-one + NADH + H+
Class: Oxidoreductases > Acting on the CH-OH group of donors > With NAD+ or NADP+ as acceptor
Synonyms: 3beta-hydroxy-DELTA5-C27-steroid oxidoreductase, 5-cholestene-3beta,7alpha-diol 3beta-dehydrogenase
BRENDA pathways: bile acid biosynthesis, neutral pathway
KEGG pathways: Primary bile acid biosynthesis
MetaCyc pathways: bile acid biosynthesis, neutral pathway

Protein in Oryctolagus cuniculus: rabbit [Wikvall 1981]
Natural substrates and products in Oryctolagus cuniculus: cholest-5-ene-3beta,7alpha-diol + NAD+ <=> 7alpha-hydroxycholest-4-en-3-one + NADH (highly specific) [Wikvall 1981]
Cofactors in Oryctolagus cuniculus: NAD+ (can not be replaced by NADP+) [Wikvall 1981]
Inhibitors (-) in Oryctolagus cuniculus: FMN (30% inhibition at 0.1 mM) [Wikvall 1981]; Quinacrine (slight inhibition at 1 mM) [Wikvall 1981]
KM in Oryctolagus cuniculus: 0.045 mM for cholest-5-ene-3beta,7alpha-diol [Wikvall 1981]
Specific activity in Oryctolagus cuniculus: 0.23 µmol/min/mg [Wikvall 1981]
Source tissue in Oryctolagus cuniculus: liver [Wikvall 1981]
Subunits in Oryctolagus cuniculus: monomer (1 * 46000, SDS-PAGE) [Wikvall 1981]
Molecular weight in Oryctolagus cuniculus: 46000 Da (gel filtration) [Wikvall 1981]
pH optimum in Oryctolagus cuniculus: 7-7.5 (in potassium phosphate buffer) [Wikvall 1981]; 9 (in Tris-HCl buffer) [Wikvall 1981]
Purification in Oryctolagus cuniculus: to homogeneity, chromatography techniques [Wikvall 1981]

Protein in Homo sapiens: studied in [Cheng 2003]
Variants in Homo sapiens: molecular analysis of 15 patients with neonatal cholestasis reveals 12 different mutations in HSD3B7 gene, 10 of them leading to complete inactivation of enzyme [Cheng 2003]
Application in Homo sapiens: medicine (molecular analysis of 15 patients with neonatal cholestasis reveals 12 different mutations in HSD3B7 gene, 10 of them leading to complete inactivation of enzyme) [Cheng 2003]

References:
[Wikvall 1981] Wikvall, K. Purification and properties of a 3beta-hydroxy-DELTA5-C27-steroid oxidoreductase from rabbit liver microsomes (1981), J. Biol. Chem., 256, 3376-3380.
[Cheng 2003] Cheng, J.B.; Jacquemin, E.; Gerhardt, M.; Nazer, H.; Cresteil, D.; Heubi, J.E.; Setchell, K.D.; Russell, D.W. Molecular genetics of 3beta-hydroxy-DELTA5-C27-steroid oxidoreductase deficiency in 16 patients with loss of bile acid synthesis and liver disease (2003), J. Clin. Endocrinol. Metab., 88, 1833-1841.